Pathway figure: Parathyroid tumorigenesis mechanisms via the cyclins pathway
Paper: Diagnosis, management, histology and genetics of sporadic primary hyperparathyroidism: old knowledge with new tricks. Maria Mizamtsidi, et al. Endocr Connect. 2018 Feb;7(2):R56-R68. PMC5801557, F1
Text mining of the figure suggests these Homo sapiens genes: CCND1, CDC73, MEN1, CDKN1B

Caption: Parathyroid tumorigenesis mechanisms via the cyclins pathway. CCND1 gene, encoding cyclin D1, is upregulated in parathyroid adenomas. MEN1 gene inactivation results in a reduction of P27 and inhibition of cyclin and CDK complexes, as well as a loss of control of cell cycle progression. Inactivating somatic and germline mutations of CDC73 are frequently identified in patients with parathyroid carcinoma. CDKN1B has been reported to be downregulated in adenomas compared to normal tissues.
